Organism: Penicillium oxalicum 114-2
Core enzymes: PKS-NRPS, HR-PKS

Genes, in cluster order
- poxA (PDE_04008; EPS29061.1): major facilitator superfamily transporter PoxA
- poxB (PDE_04009; EPS29062.1): transcription factor PoxB
- PDE_04010 (EPS29063.1): hypothetical protein PDE_04010
- PDE_04011 (EPS29064.1): hypothetical protein PDE_04011
- PDE_04012 (EPS29065.1): hypothetical protein PDE_04012
- PDE_04013: hypothetical protein PDE_04013
- PDE_04014 (EPS29066.1): hypothetical protein PDE_04014
- poxC (PDE_04015; EPS29067.1): cytochrome P450 monooxygenase PoxC
- poxD (PDE_04016; EPS29068.1): cytochrome P450 monooxygenase PoxD
- poxE (PDE_04017; EPS29069.1): polyketide synthase-nonribosomal peptide synthetase PoxE
- poxF: polyketide synthase PoxF
- poxG (PDE_04019; EPS29070.1): thioesterase PoxG
- poxH (PDE_04020; EPS29071.1): dehydrogenase PoxH
- poxI (PDE_04021; EPS29072.1): short-chain dehydrogenase/reductase PoxI
- poxJ (PDE_04022; EPS29073.1): WD40 repeat protein PoxJ
- poxK (PDE_04023; EPS29074.1): 2OG-Fe(II)-dependent dioxygenase PoxK
- poxL (PDE_04024; EPS29075.1): aminotransferase PoxL
- poxM (PDE_04025; EPS29076.1): cytochrome P450 monooxygenase PoxM
- poxN (PDE_04026; EPS29077.1): hypothetical protein PoxN
- poxO (PDE_04027; EPS29078.1): hydrolase PoxO
- poxP (PDE_04028; EPS29079.1): trans-acting enoylreductase PoxP
- poxQ (PDE_04029; EPS29080.1): Diels-Alderase PoxQ

References: PMID 28365998, doi:10.1021/jacs.7b02432

The cluster makes oxaleimide C (FunBGCs FBGC00261).